Organism: Pseudomonas aeruginosa PAO1
Source: PAMDB

Proteins:
1-deoxy-D-xylulose 5-phosphate reductoisomerase (dxr, PA3650); 1-deoxy-D-xylulose-5-phosphate synthase (dxs, PA4044); 2-C-methyl-D-erythritol 2,4-cyclodiphosphate synthase (ispF, PA3627); 4-diphosphocytidyl-2-C-methylerythritol synthase YgbP protein (ygbP, PA3633); 4-diphosphocytidyl-2-C-methyl-D-erythritol kinase (ispE, PA4669); 4-hydroxy-3-methylbut-2-en-1-yl diphosphate synthase (ispG, PA3803); 4-hydroxy-3-methylbut-2-enyl diphosphate reductase (ispH, PA4557)

Metabolites:
Adenosine diphosphate; Isopentenyl pyrophosphate; Carbon dioxide; Water; NADP; NADPH; Pyrophosphate; Hydrogen Ion; Adenosine triphosphate; Cytidine triphosphate; Cytidine monophosphate; D-Glyceraldehyde 3-phosphate; Dimethylallylpyrophosphate; 1-Deoxy-D-xylulose 5-phosphate

Pathway: Secondary metabolites: isoprenoid biosynthesis (nonmevalonate pathway)